Gene Regulation Pathways for siRNA, miRNA, Anti-miR, and ASO(A and B) RNAi pathway
Preclinical and Clinical Advances of GalNAc-Decorated Nucleic Acid Therapeutics. Yuanyu Huang. Mol Ther Nucleic Acids. 2017 Mar 17;6:116-132. PMC5363494, Figure 1

Gene Regulation Pathways for siRNA, miRNA, Anti-miR, and ASO(A and B) RNAi pathway. (A) First, miRNA genes are transcribed by RNA polymerase II or III (pol II/III) into long (60- to 100-nt) primary miRNA (pri-miRNA) sequences with stem-loop structures that are further cleaved by the Drosha–DGCR8 (DiGeorge syndrome critical region gene 8) complex to form ∼70-nt precursor miRNA (pre-miRNA) structures containing 2-nt overhangs at their 3′ ends., After being transported to the cytoplasm by exportin-5, pre-miRNAs are processed by Dicer into mature (∼22-nt) miRNAs. (B) siRNAs can be obtained directly by chemical synthesis. They can also be generated from the cleavage of double-stranded RNA (dsRNA), DsiRNA, or short hairpin RNA (shRNA) by Dicer., shRNA is transcribed by pol II from an shRNA-expressing plasmid. A chemically synthesized siRNA-, dsRNA-, DsiRNA-, or shRNA-expressing plasmid can be exogenously added into the cell. Then, mature miRNA and siRNA will be assembled into the RNA-induced silencing complex (RISC). RISC contains AGO (Argonaute), TRBP (HIV-1 transactivation responsive element [TAR] RNA-binding protein), and other proteins. The antisense (guide) strand of siRNA/miRNA remains in the RISC, forming activated siRISC or miRISC. Activated siRISC finds its target mRNA in a complete-match way, cleaves the target mRNA, and thus blocks its translation (A). Meanwhile, activated miRISC binds to target mRNA by forming a bulge sequence in the middle and inhibits its expression by either translation repression or mRNA cleavage (B). Translationally repressed mRNA is either stored in P bodies or enters the mRNA decay pathway for destruction. (C) When anti-miRs are added into the cell, they can specifically associate with Argonaute-bound miRNAs, preventing association with target mRNAs, which leads to increased expression of the targeted mRNAs. (D) ASOs commonly have a phosphorothioate backbone with flanks that are modified with 2′-O-methyl (2′-OMe) or 2′-MOE or S-cEt residues (highlighted in purple). Flank modifications can improve the binding affinity and nuclease resistance of ASOs and reduce immune stimulation of the PS backbone and do not support RNase H cleavage. The unmodified “gap” in a gapmer-mRNA duplex will recruit RNase H, resulting in degradation of duplexed mRNA.
